Mechanistic diagram depicts that miR‐188 targets the MDK‐mediated Hippo pathway, inhibits the activation of YAP protein, weakens the proliferation, migration and invasion of lung cancer stem cells and enhances their apoptotic ability
MicroRNA‐188 inhibits biological activity of lung cancer stem cells through targeting MDK and mediating the Hippo pathway. Xiaolin Yang, et al. Exp Physiol. 2020 Aug 1;105(8):1360-1372. PMC7496401, F8

The mechanistic diagram depicts that miR‐188 targets the MDK‐mediated Hippo pathway, inhibits the activation of YAP protein, weakens the proliferation, migration and invasion of lung cancer stem cells and enhances their apoptotic ability

Automatic matches of the figure's words to Homo sapiens gene names (unchecked): MIR188, MDK, MMDK, YAP1, TAFAZZIN, WWTR1
